Tyrosine metabolism in an organism that the file does not name
Subsystem of OptFlux repository model iMF721, a genome-scale metabolic model of an organism that the file does not name. It holds 4 reactions and 4 genes.
The model file names no subsystems; reactions are grouped by the subsystem or pathway that their identifiers have in BiGG, VMH, KEGG or MetaCyc, so a group may be only a fragment of its pathway.

reaction | equation | compartment | EC | gene rule | PMID
5-carboxymethyl-2-hydroxymuconic-semialdehyde:NAD+ oxidoreductase | H2O + NAD + 5-Carboxymethyl-2-hydroxymuconic semialdehyde ⇌ NADH + 2 H+ + 5-Carboxymethyl-2-hydroxymuconate | cytosol | 1.2.1.45 | PSHAa2139 | -
5-Carboxymethyl-2-hydroxymuconate | 5-Carboxymethyl-2-hydroxymuconate ⇌ 5-Carboxy-2-oxohept-3-enedioate | cytosol | 5.3.3.10 | PSHAa0329 | -
rxn02883 | H2O + 2-Oxohept-3-enedioate ⇌ 2,4-Dihydroxyhept-2-enedioate | cytosol | 4.2.1.- | PSHAa2141 | -
Homogentisate:oxygen 1,2-oxidoreductase (decyclizing) | O2 + Homogentisate ⇌ H+ + 4-Maleylacetoacetate | cytosol | 1.13.11.5 | PSHAa2847 | -

Genes: PSHAa2139, PSHAa0329, PSHAa2141, PSHAa2847